Organism: Escherichia coli O6:H1 (strain CFT073 / ATCC 700928 / UPEC)

Sub-pathway: N-acetyl-alpha-D-glucosamine 1-phosphate from alpha-D-glucosamine 6-phosphate (route II)
Step 2 of 2: Bifunctional protein GlmU, gene glmU (c4655), UniProt Q8FBT3, EC 2.7.7.23, 2.3.1.157
  alpha-D-glucosamine 1-phosphate + acetyl-CoA = N-acetyl-alpha-D-glucosamine 1-phosphate + CoA + H(+) [RHEA:13725]
  N-acetyl-alpha-D-glucosamine 1-phosphate + UTP + H(+) = UDP-N-acetyl-alpha-D-glucosamine + diphosphate [RHEA:13509]
  Cofactors: Mg(2+)
  Location: Cytoplasm
  Evidence for the pathway: by sequence model

Sub-pathway: UDP-N-acetyl-alpha-D-glucosamine from N-acetyl-alpha-D-glucosamine 1-phosphate
Step 1 of 1: Bifunctional protein GlmU, gene glmU (c4655), UniProt Q8FBT3, EC 2.7.7.23, 2.3.1.157
  alpha-D-glucosamine 1-phosphate + acetyl-CoA = N-acetyl-alpha-D-glucosamine 1-phosphate + CoA + H(+) [RHEA:13725]
  N-acetyl-alpha-D-glucosamine 1-phosphate + UTP + H(+) = UDP-N-acetyl-alpha-D-glucosamine + diphosphate [RHEA:13509]
  Cofactors: Mg(2+)
  Location: Cytoplasm
  Function: Catalyzes the last two sequential reactions in the de novo biosynthetic pathway for UDP-N-acetylglucosamine (UDP-GlcNAc). The C-terminal domain catalyzes the transfer of acetyl group from acetyl coenzyme A to glucosamine-1-phosphate (GlcN-1-P) to produce N-acetylglucosamine-1-phosphate (GlcNAc-1-P), which is converted into UDP-GlcNAc by the transfer of uridine 5-monophosphate (from uridine 5-triphosphate), a reaction catalyzed by the N-terminal domain.
  Evidence for the pathway: by sequence model

Pathway: UDP-N-acetyl-alpha-D-glucosamine biosynthesis (nucleotide-sugar biosynthesis) in Escherichia coli O6:H1 (strain CFT073 / ATCC 700928 / UPEC).
